Organism: Homo sapiens
Source: PhosphoSitePlus regulatory sites

Modified sites with a known effect (8):
- S19 phosphorylation: PATGPTNsSSAKKKD | function: molecular association, regulation; intracellular localization | process: cell cycle regulation; cytoskeletal reorganization | note: disrupts microtubule binding | PMID 21705324
- S20 phosphorylation: ATGPTNSsSAKKKDK | function: molecular association, regulation; intracellular localization | process: cell cycle regulation; cytoskeletal reorganization | note: disrupts microtubule binding | PMID 21705324
- S129 phosphorylation: TISKKPEsTSFSAPR | function: intracellular localization | process: cell cycle regulation; apoptosis, inhibited | note: localization to the spindle | PMID 21690413
- T130 phosphorylation: ISKKPEStSFSAPRK | function: intracellular localization | process: cell cycle regulation; apoptosis, inhibited | note: localization to the spindle | PMID 21690413
- S131 phosphorylation: SKKPESTsFSAPRKK | function: intracellular localization | process: cell cycle regulation; apoptosis, inhibited | note: localization to the spindle | PMID 21690413
- S133 phosphorylation: KPESTSFsAPRKKSP | function: intracellular localization | process: cell cycle regulation; apoptosis, inhibited | note: localization to the spindle | PMID 21690413
- S143 phosphorylation: RKKSPDLsEAMEMME | function: intracellular localization | process: cell cycle regulation; apoptosis, inhibited | note: localization to the spindle | PMID 21690413
- S151 phosphorylation: EAMEMMEsQTLLLTL | function: intracellular localization | process: cell cycle regulation; apoptosis, inhibited | note: localization to the spindle | PMID 21690413

Protein: HAUS8 (HAUS augmin like complex subunit 8)
Protein type: Cell cycle regulation
UniProt: Q9BT25
